Organism: Escherichia coli K-12 MG1655
EC: 4.1.1.15
Location: Cytoplasm. Membrane.
General function: Involved in glutamate decarboxylase activity
Specific function: Converts glutamate to gamma-aminobutyrate (GABA), consuming one intracellular proton in the reaction. The gad system helps to maintain a near-neutral intracellular pH when cells are exposed to extremely acidic conditions. The ability to survive transit through the acidic conditions of the stomach is essential for successful colonization of the mammalian host by commensal and pathogenic bacteria

Reactions
Cysteic acid => Taurine + Carbon dioxide

Metabolites
3-Sulfinoalanine; 4-(Glutamylamino) butanoate; Aminoadipic acid; beta-Alanine; Carbon dioxide; Cysteic acid; gamma-Aminobutyric acid; Hydrogen ion; Hypotaurine; L-Aspartic acid; L-Glutamate; Taurine

Gene Ontology
Function: binding; carbon-carbon lyase activity; carboxy-lyase activity; catalytic activity; cofactor binding; glutamate decarboxylase activity; lyase activity; pyridoxal phosphate binding
Process: carboxylic acid metabolic process; cellular amino acid and derivative metabolic process; cellular amino acid metabolic process; cellular metabolic process; glutamate metabolic process; glutamine family amino acid metabolic process; metabolic process; organic acid metabolic process; oxoacid metabolic process

References
PMID 9097039, PMID 9278503, PMID 12912902, PMID 10383761, PMID 16738553, PMID 12940989, PMID 12446650, PMID 12399493, PMID 12694615, PMID 1522060, PMID 12383249, PMID 11976288, PMID 9116051, PMID 12867478, PMID 8455549, PMID 18723842

Protein: Glutamate decarboxylase beta (gadB, b1493, UniProt P69910); also called GAD-beta